Organism: Bos taurus
Type: enzyme
General function: Involved in protein binding
Specific function: Adapter protein that binds to and probably organizes the subcellular localization of a variety of membrane proteins. May link various receptors to the actin cytoskeleton and the extracellular matrix via the dystrophin glycoprotein complex. Plays an important role in synapse formation and in the organization of UTRN and acetylcholine receptors at the neuromuscular synapse. Binds to phosphatidylinositol 4,5-bisphosphate (By similarity).

Pathways:
Muscle/Heart Contraction (SMP0119378)

Associated metabolites:
Hydrogen phosphate

Protein: Alpha-1-syntrophin (gene SNTA1, UniProt Q0P5E6, BMDBP02584)